MNXR158588: HMR 2731

Reaction: (R)-carnitine (MNXM1105737) [side 1] + Cervonyl carnitine (MNXM8387) [side 2] = (R)-carnitine (MNXM1105737) [side 2] + Cervonyl carnitine (MNXM8387) [side 1]
Mass and charge balanced. Transport between compartments.
Compounds:
- (R)-carnitine (MNXM1105737; chebi:16347), C7H15NO3, charge 0, SMILES C[N+](C)(C)C[C@H](O)CC(=O)[O-]
- Cervonyl carnitine (MNXM8387; chebi:171116), C29H45NO4, charge 0, SMILES CC/C=C/C/C=C/C/C=C/C/C=C/C/C=C/C/C=C/CCC(=O)OC(CC(=O)[O-])C[N+](C)(C)C

The same reaction in each source database:
- BiGG HMR_2731 (HMR 2731): L-Carnitine [mitochondrion] + Cervonyl carnitine [cytosol] = L-Carnitine [cytosol] + Cervonyl carnitine [mitochondrion]
